Pathway: L-proline biosynthesis
Organism: Acinetobacter baylyi (strain ATCC 33305 / BD413 / ADP1)

Class: Amino-acid biosynthesis

Sub-pathway: L-glutamate 5-semialdehyde from L-glutamate
Step 1 of 2: Glutamate 5-kinase, gene proB (ACIAD2560), UniProt Q6F9D9, EC 2.7.2.11
  L-glutamate + ATP = L-glutamyl 5-phosphate + ADP [RHEA:14877]
  Location: Cytoplasm
  Evidence for the pathway: by sequence model
Step 2 of 2: Gamma-glutamyl phosphate reductase, gene proA (ACIAD0547), UniProt Q6FEN5, EC 1.2.1.41
  L-glutamate 5-semialdehyde + phosphate + NADP(+) = L-glutamyl 5-phosphate + NADPH + H(+) [RHEA:19541]
  Location: Cytoplasm
  Function: Catalyzes the NADPH-dependent reduction of L-glutamate 5-phosphate into L-glutamate 5-semialdehyde and phosphate. The product spontaneously undergoes cyclization to form 1-pyrroline-5-carboxylate.
  Evidence for the pathway: by sequence model
